Dynactin complex
Organism: Homo sapiens
Complex Portal accession: CPX-26352
Also called: Dynein activator complex
Assembly: Heterooctadecamer

Recruited to autoinhibited dynein, a retrograde microtubule motor complex, by a coiled-coil-containing adaptor (Bicaudal-D or Hook family) protein to form the tripartite dynein-dynactin-adaptor assembly which activates the processive, unidirectional movement of dynein. Dynactin and dynein contribute to a number of motility associated events including endomembrane movement, nuclear envelope breakdown, and mitotic spindle assembly. Mutations in DCTN1 have been implicated in several neurodegenerative diseases. Co-localization of DCTN1 in Lewy body pathology has been associated with Perry syndrome, motor neuron diseases and progressive supranuclear palsy.

Properties: The dynactin complex has three main structural domains: i) a flexible shoulder consisting of DCTN1, DCTN2 and DCTN3, ii) an Arp1 (ACTR1A/ARPB) filament consisting of two protofilaments that wrap around each other and a iii) pointed barbed-end ACTR10, DCTN4, DCTN5 and DCTN6 complex. All of the components are required for a functional complex and depletion of any of the four pointed-end components results in the loss of dynactin polypeptides. CAPZA1/CAPZB cap the ACTR1A actin filament at one end, while DCTN4, DCTN5, DCTN6 and ACTR10 cap the other end.

Gene Ontology: dynein-driven meiotic oscillatory nuclear movement (GO:0030989); dynactin complex (GO:0005869); dynein complex binding (GO:0070840)

Components:
the complex F-actin capping protein complex, CAPZA1 variant (CPX-8695), 1 copy
DCTN6 (Dynactin subunit 6, UniProt O00399), 1 copy
DCTN3 (Dynactin subunit 3, UniProt O75935), 2 copies
ACTB (Actin, cytoplasmic 1, UniProt P60709), 1 copy
ACTR1A (Alpha-centractin, UniProt P61163), 8 copies
DCTN2 (Dynactin subunit 2, UniProt Q13561), 4 copies
DCTN1 (Dynactin subunit 1, UniProt Q14203), 2 copies
DCTN5 (Dynactin subunit 5, UniProt Q9BTE1), 1 copy
ACTR10 (Actin-related protein 10, UniProt Q9NZ32), 1 copy
DCTN4 (Dynactin subunit 4, UniProt Q9UJW0), 1 copy

All protein subunits: ACTB, ACTR10, ACTR1A, CAPZA1, CAPZB, DCTN1, DCTN2, DCTN3, DCTN4, DCTN5, DCTN6
Reactome: R-HSA-2029120
Evidence: biological system reconstruction evidence based on orthology evidence used in manual assertion (ECO:0005544)
References: PMID 22726940, PMID 27454819, PMID 24829381, PMID 33734450, PMID 33957056